A lipid-related gene of Macaca mulatta (LIPID MAPS Proteome Database).

Similarity: Contains CRAL-TRIO domain.
GO function: 11-cis retinal binding (IEA); transporter activity (IEA)
GO component: intracellular (IEA)
Domains: CRAL-TRIO domain; CRAL/TRIO, N-terminal domain; Cellular retinaldehyde binding/alpha-tocopherol transport

This is RLBP1, retinaldehyde binding protein 1 (Macaca mulatta).